Inhibition, Dual oxidase leads to Thyroid hormone synthesis, Decreased
Key event relationship 1203, AOP-Wiki
Upstream event: Inhibition, Dual oxidase
Downstream event: Thyroid hormone synthesis, Decreased

Taxa (evidence): African clawed frog

Part of:
- Dual oxidase (DUOX) inhibition leading to altered amphibian metamorphosis (AOP 193)